Imidazol-5-yl-pyruvate + NADH + H+ <=> Imidazole lactate + NAD+
KEGG reaction R04876

## Equation
Imidazol-5-yl-pyruvate + NADH + H+ <=> Imidazole lactate + NAD+

## Compounds
  NAD+ (C00003, C21H28N7O14P2)
  NADH (C00004, C21H29N7O14P2)
  H+ (C00080, H)
  Imidazol-5-yl-pyruvate (C03277, C6H6N2O3)
  Imidazole lactate (C05568, C6H8N2O3)

## Substrate-product pairs
  NAD+ / NADH (RC00001)
  Imidazol-5-yl-pyruvate / Imidazole lactate (RC00031)

## Pathways
  Histidine metabolism (map00340)
  Metabolic pathways (map01100)
